Curated chemical-gene interactions, Comparative Toxicogenomics Database (part 7 of 7)
Organism: Homo sapiens

- the compound inhibits the reaction [Tamoxifen results in increased cell death], in Ovary, Cell Line, Tumor (PMID 14645110)
- the compound promotes the reaction [Arsenic Trioxide results in increased cell death], in Epidermis, Cell Line, Tumor (PMID 16283431)
- the compound inhibits the reaction [Arsenic Trioxide results in increased cell differentiation], in Bone Marrow, Myeloid Cells, Cell Line, Tumor (PMID 16818652)
- the compound inhibits the reaction [Calcitriol promotes the reaction [Capsaicin results in increased cell differentiation]], in HL-60 Cells (PMID 11408028)
- the compound inhibits the reaction [Calcitriol results in increased cell differentiation], in HL-60 Cells (PMID 11299787)
- the compound inhibits the reaction [Capsaicin promotes the reaction [Calcitriol results in increased cell differentiation]], in HL-60 Cells (PMID 11408028)
- the compound inhibits the reaction [Capsaicin promotes the reaction [Tretinoin results in increased cell differentiation]], in HL-60 Cells (PMID 11408028)
- the compound inhibits the reaction [Tretinoin promotes the reaction [Capsaicin results in increased cell differentiation]], in HL-60 Cells (PMID 11408028)
- the compound inhibits the reaction [bisphenol A results in increased cell migration], in Ovary, Cell Line, Tumor (PMID 24997338)
- the compound inhibits the reaction [Dronabinol results in increased cell migration], in Adipose Tissue, Mesenchymal Stem Cells (PMID 29285308)
- the compound inhibits the reaction [Estradiol results in increased cell migration], in Ovary, Cell Line, Tumor (PMID 24997338)
- the compound inhibits the reaction [Varenicline results in increased cell migration], in Human Umbilical Vein Endothelial Cells (PMID 28842382)
- the compound results in decreased cell migration, in Cell Line, Tumor (PMID 19661304)
- the compound results in decreased cell migration, in Liver, Stem Cells, Cell Line, Tumor (PMID 28395993)
- [the compound co-treated with heat stable toxin (E coli)] results in decreased cell population proliferation, in Colon, Cell Line, Tumor (PMID 17828804)
- the compound inhibits the reaction [Cadmium affects cell population proliferation], in Uterus, Muscle, Smooth, Cells, Cultured (PMID 25343777)
- the compound inhibits the reaction [Cadmium affects cell population proliferation], in Uterus, Muscle, Smooth, Tumor Cells, Cultured (PMID 25343777)
- the compound inhibits the reaction [Cadmium Chloride results in increased cell population proliferation], in Ovary, Cell Line, Tumor (PMID 30682495)
- the compound inhibits the reaction [Carbachol results in increased cell population proliferation], in Colon, Cell Line, Tumor (PMID 19017493)
- the compound inhibits the reaction [EGF protein results in increased cell population proliferation], in Epithelium, Cell Line, Tumor (PMID 20088784)
- the compound inhibits the reaction [EGF protein results in increased cell population proliferation], in Cervix Uteri, Epidermis, Cell Line, Tumor (PMID 15459114)
- the compound inhibits the reaction [IGF1 protein promotes the reaction [Estradiol results in increased cell population proliferation]], in MCF-7 Cells (PMID 17458902)
- the compound inhibits the reaction [illudin M analog results in decreased cell population proliferation], in HCT116 Cells (PMID 21848340)
- the compound inhibits the reaction [illudin M results in decreased cell population proliferation], in HCT116 Cells (PMID 21848340)
- the compound inhibits the reaction [Luteolin results in decreased cell population proliferation], in Lung, Cell Line, Tumor (PMID 27474067)
- the compound inhibits the reaction [Morphine results in increased cell population proliferation], in Umbilical Arteries, Endothelial Cells, Cells, Cultured (PMID 21197294)
- the compound inhibits the reaction [naringin results in decreased cell population proliferation], in Urinary Bladder, Cell Line, Tumor (PMID 18296682)
- the compound inhibits the reaction [PQQ Cofactor inhibits the reaction [Rotenone results in decreased cell population proliferation]], in Neurons, Cell Line, Tumor (PMID 24755484)
- the compound inhibits the reaction [Tetrachlorodibenzodioxin results in increased cell population proliferation], in Fetus, Palate, Cells, Cultured (PMID 26971374)
- the compound promotes the reaction [cadmium acetate results in decreased cell population proliferation], in Nasal Septum, Cell Line, Tumor (PMID 21787718)
- the compound promotes the reaction [Docetaxel results in decreased cell population proliferation], in Prostate, Cell Line, Tumor (PMID 14506750)
- the compound promotes the reaction [sodium arsenite results in decreased cell population proliferation], in Hepatocytes, Cell Line (PMID 25201354)
- the compound results in decreased cell population proliferation, in Keratinocytes, Cell Line, Tumor (PMID 17513607)
- the compound results in decreased cell population proliferation, in Neurons, Cell Line, Tumor (PMID 16239399)
- the compound results in decreased cell population proliferation, in Schwann Cells, Cell Line, Tumor (PMID 16239399)
- the compound results in decreased cell population proliferation, in Brain, Cell Line, Tumor (PMID 39674444)
- the compound inhibits the reaction [Amiodarone results in increased cellular metabolic process], in Embryo, Mammalian, Lung, Fibroblasts (PMID 31071512)
- the compound inhibits the reaction [bisphenol A results in decreased cellular metabolic process], in Dermis, Fibroblasts, Cells, Cultured (PMID 34439521)
- the compound inhibits the reaction [Estradiol results in increased cellular metabolic process], in Fetus, Osteoblasts, Cell Line (PMID 22453024)
- the compound inhibits the reaction [euscaphic acid inhibits the reaction [Oxygen deficiency results in decreased cellular metabolic process]], in Human Umbilical Vein Endothelial Cells, Cell Line, Transformed (PMID 32298737)
- the compound inhibits the reaction [Hydrogen Peroxide results in decreased cellular metabolic process], in Neurons, Cell Line, Tumor (PMID 34077701)
- the compound inhibits the reaction [Oxygen deficiency results in decreased cellular metabolic process], in Human Umbilical Vein Endothelial Cells, Cell Line, Transformed (PMID 32298737)
- the compound inhibits the reaction [Raloxifene Hydrochloride results in increased cellular metabolic process], in Fetus, Osteoblasts, Cell Line (PMID 22453024)
- the compound promotes the reaction [tormentic acid inhibits the reaction [Oxygen deficiency results in decreased cellular metabolic process]], in Human Umbilical Vein Endothelial Cells, Cell Line, Transformed (PMID 32298737)
- [pyrazolanthrone co-treated with the compound co-treated with SB 203580] inhibits the reaction [Hydrogen Peroxide results in decreased cellular metabolic process], in Neurons, Cell Line, Tumor (PMID 34077701)
- the compound inhibits the reaction [N-Formylmethionine Leucyl-Phenylalanine results in increased cellular respiration], in Neutrophils (PMID 19697996)
- 2,2',4,4'-tetrabromodiphenyl ether inhibits the reaction [the compound results in increased cellular response to DNA damage stimulus], in Ovary, Cell Line, Tumor (PMID 27589474)
- 2,2',4,4'-tetrabromodiphenyl ether inhibits the reaction [the compound results in increased cellular response to DNA damage stimulus], in MCF-7 Cells (PMID 27589474)
- the compound results in increased cellular response to DNA damage stimulus, in Ovary, Cell Line, Tumor (PMID 27589474)
- the compound results in increased cellular response to DNA damage stimulus, in MCF-7 Cells (PMID 27589474)
- 5-OH-BDE-47 inhibits the reaction [the compound results in increased cellular response to DNA damage stimulus], in Ovary, Cell Line, Tumor (PMID 27589474)
- 5-OH-BDE-47 inhibits the reaction [the compound results in increased cellular response to DNA damage stimulus], in MCF-7 Cells (PMID 27589474)
- 6-OH-BDE-47 inhibits the reaction [the compound results in increased cellular response to DNA damage stimulus], in Ovary, Cell Line, Tumor (PMID 27589474)
- 6-OH-BDE-47 inhibits the reaction [the compound results in increased cellular response to DNA damage stimulus], in MCF-7 Cells (PMID 27589474)
- the compound inhibits the reaction [Tetradecanoylphorbol Acetate results in increased cellular response to phorbol 13-acetate 12-myristate], in HEK293 Cells (PMID 27278863)
- the compound inhibits the reaction [[Tetradecanoylphorbol Acetate results in increased cellular response to phorbol 13-acetate 12-myristate] which results in increased positive regulation of transcription by RNA polymerase II], in HEK293 Cells (PMID 27278863)
- the compound inhibits the reaction [Busulfan results in increased cellular senescence], in Fibroblasts, Cell Line (PMID 16882877)
- [SB 203580 co-treated with the compound] inhibits the reaction [Busulfan results in increased cellular senescence], in Fibroblasts, Cell Line (PMID 16882877)
- the compound inhibits the reaction [Tretinoin results in decreased cholesterol homeostasis], in Hepatocytes, Cell Line, Tumor (PMID 30709899)
- the compound inhibits the reaction [[Tretinoin results in decreased cholesterol homeostasis] which results in increased abundance of Cholesterol], in Hepatocytes, Cell Line, Tumor (PMID 30709899)
- the compound inhibits the reaction [Amiodarone results in increased collagen biosynthetic process], in Embryo, Mammalian, Lung, Fibroblasts (PMID 31071512)
- the compound inhibits the reaction [Hydrogen Peroxide results in increased cysteine-type endopeptidase activity], in Neurons, Cell Line, Tumor (PMID 34077701)
- [pyrazolanthrone co-treated with the compound co-treated with SB 203580] inhibits the reaction [Hydrogen Peroxide results in increased cysteine-type endopeptidase activity], in Neurons, Cell Line, Tumor (PMID 34077701)
- the compound inhibits the reaction [Sodium Fluoride results in decreased dendritic spine development], in Neurons, Cell Line, Tumor (PMID 30130557)
- [A-83-01 co-treated with the compound co-treated with Decitabine co-treated with N-(N-(3,5-difluorophenacetyl)alanyl)phenylglycine tert-butyl ester] results in increased digestive tract development, in Pluripotent Stem Cells, Organoids (PMID 33263786)
- the compound inhibits the reaction [PQQ Cofactor inhibits the reaction [Rotenone results in decreased glutathione biosynthetic process]], in Neurons, Cell Line, Tumor (PMID 24755484)
- the compound inhibits the reaction [Quercetin inhibits the reaction [Ethanol results in decreased glutathione biosynthetic process]], in Hepatocytes, Cells, Cultured (PMID 17433488)
- the compound inhibits the reaction [sodium arsenite results in increased glutathione biosynthetic process], in Hepatocytes, Cell Line (PMID 25201354)
- [SB 203580 co-treated with the compound] inhibits the reaction [Quercetin inhibits the reaction [Ethanol results in decreased glutathione biosynthetic process]], in Hepatocytes, Cells, Cultured (PMID 17433488)
- the compound inhibits the reaction [[DDT affects glycolytic process] which results in increased abundance of Lactic Acid], in HCT116 Cells (PMID 31724279)
- the compound inhibits the reaction [[DDT affects glycolytic process] which results in increased abundance of Lactic Acid], in Colon, Cell Line, Tumor (PMID 31724279)
- the compound inhibits the reaction [[DDT affects glycolytic process] which results in increased metabolism of Glucose], in HCT116 Cells (PMID 31724279)
- the compound inhibits the reaction [[DDT affects glycolytic process] which results in increased metabolism of Glucose], in Colon, Cell Line, Tumor (PMID 31724279)
- the compound inhibits the reaction [Quercetin results in increased histone H3 acetylation], in HL-60 Cells (PMID 21165570)
- the compound inhibits the reaction [Quercetin inhibits the reaction [Ethanol results in increased lipid catabolic process]], in Hepatocytes, Cells, Cultured (PMID 17433488)
- [SB 203580 co-treated with the compound] inhibits the reaction [Quercetin inhibits the reaction [Ethanol results in increased lipid catabolic process]], in Hepatocytes, Cells, Cultured (PMID 17433488)
- the compound inhibits the reaction [Cannabidiol inhibits the reaction [[[TNF protein co-treated with IFNG protein] affects macromolecule localization] which affects the localization of Dextrans]], in Caco-2 Cells (PMID 31054246)
- the compound inhibits the reaction [palmidrol inhibits the reaction [[[TNF protein co-treated with IFNG protein] affects macromolecule localization] which affects the localization of Dextrans]], in Caco-2 Cells (PMID 31054246)
- the compound affects melanin biosynthetic process, in Uvea, Melanocytes, Cell Line, Tumor (PMID 28849034)
- [the compound affects melanin biosynthetic process] which results in decreased abundance of Melanins, in Uvea, Melanocytes, Cell Line, Tumor (PMID 28849034)
- the compound inhibits the reaction [[4-(1-phenylethyl)-1,3-benzenediol affects melanin biosynthetic process] which results in decreased abundance of Melanins], in Melanocytes, Cells, Cultured (PMID 30849679)
- the compound inhibits the reaction [Cannabidiol results in increased melanin biosynthetic process], in Epidermis, Melanocytes, Cells, Cultured (PMID 28601556)
- [Colforsin co-treated with the compound] affects melanin biosynthetic process, in Uvea, Melanocytes, Cell Line, Tumor (PMID 28849034)
- [[Colforsin co-treated with the compound] affects melanin biosynthetic process] which results in decreased abundance of Melanins, in Uvea, Melanocytes, Cell Line, Tumor (PMID 28849034)
- the compound results in decreased natural killer cell mediated cytotoxicity directed against tumor cell target, in K562 Cells (PMID 18989867)
- the compound inhibits the reaction [Dieldrin results in increased ncRNA transcription], in Jurkat Cells (PMID 31068361)
- the compound inhibits the reaction [kaempferol results in increased negative regulation of cell migration], in Retinal Pigment Epithelium, Cell Line (PMID 30499162)
- the compound inhibits the reaction [mangostin analog results in increased negative regulation of cell migration], in Hepatocytes, Cell Line, Tumor (PMID 28722351)
- the compound results in increased negative regulation of cell migration, in Pancreas, Tumor Cells, Cultured (PMID 32451092)
- the compound inhibits the reaction [bisphenol A results in increased negative regulation of cell population proliferation], in Prostate, Cell Line, Tumor (PMID 29383186)
- [[[Tamoxifen results in increased negative regulation of response to drug] which results in decreased susceptibility to Tamoxifen] which affects the susceptibility to the compound] which results in increased negative regulation of cell population proliferation, in MCF-7 Cells (PMID 34821461)
- the compound results in increased negative regulation of ERK1 and ERK2 cascade, in Mouth, Cell Line, Tumor (PMID 29960019)
- the compound results in increased negative regulation of ERK1 and ERK2 cascade, in Hepatocytes, Cell Line, Tumor (PMID 30709899)
- [nano-diamino-tetrac results in increased susceptibility to the compound] which results in increased negative regulation of ERK1 and ERK2 cascade, in Mouth, Cell Line, Tumor (PMID 29960019)
- the compound inhibits the reaction [mangostin analog results in increased negative regulation of extracellular matrix disassembly], in Hepatocytes, Cell Line, Tumor (PMID 28722351)
- the compound inhibits the reaction [Dasatinib results in increased negative regulation of mitotic cell cycle], in HL-60 Cells (PMID 23825585)
- the compound inhibits the reaction [Dasatinib results in increased negative regulation of mitotic cell cycle], in Granulocytes, Cell Line, Tumor (PMID 23825585)
- the compound inhibits the reaction [nano-diamino-tetrac results in increased negative regulation of phosphatidylinositol 3-kinase activity], in Mouth, Cell Line, Tumor (PMID 29960019)
- [nano-diamino-tetrac results in increased susceptibility to the compound] which results in increased negative regulation of phosphatidylinositol 3-kinase activity, in Mouth, Cell Line, Tumor (PMID 29960019)
- [[Tamoxifen results in increased negative regulation of response to drug] which results in decreased susceptibility to Tamoxifen] which affects the susceptibility to the compound, in MCF-7 Cells (PMID 34821461)
- [[[Tamoxifen results in increased negative regulation of response to drug] which results in decreased susceptibility to Tamoxifen] which affects the susceptibility to the compound] inhibits the reaction [[[Tamoxifen results in increased negative regulation of response to drug] which results in decreased susceptibility to Tamoxifen] which affects the susceptibility to Estradiol], in MCF-7 Cells (PMID 34821461)
- [[[Tamoxifen results in increased negative regulation of response to drug] which results in decreased susceptibility to Tamoxifen] which affects the susceptibility to the compound] inhibits the reaction [[[[Tamoxifen results in increased negative regulation of response to drug] which results in decreased susceptibility to Tamoxifen] which affects the susceptibility to Estradiol] which results in increased positive regulation of cell population proliferation], in MCF-7 Cells (PMID 34821461)
- the compound inhibits the reaction [N-Formylmethionine Leucyl-Phenylalanine results in increased neutrophil activation], in Neutrophils (PMID 19697996)
- the compound inhibits the reaction [Asbestos, Crocidolite results in increased positive regulation of actin cytoskeleton reorganization], in Pulmonary Alveoli, Epithelial Cells, Cell Line, Tumor (PMID 22573546)
- the compound inhibits the reaction [Quercetin results in increased positive regulation of alkaline phosphatase activity], in Dental Pulp, Cells, Cultured (PMID 24102669)
- the compound affects the reaction [Silver Nitrate results in increased positive regulation of apoptotic process], in Neutrophils (PMID 35963315)
- the compound inhibits the reaction [acetochlor results in increased positive regulation of apoptotic process], in Lung, Epithelial Cells, Cell Line, Tumor (PMID 25291404)
- the compound inhibits the reaction [Ceramides affects positive regulation of apoptotic process], in Ovary, Cell Line, Tumor (PMID 23495037)
- the compound inhibits the reaction [Quercetin results in increased positive regulation of apoptotic process], in Stomach, Cell Line, Tumor (PMID 24647664)
- the compound inhibits the reaction [Resveratrol affects positive regulation of apoptotic process], in Ovary, Cell Line, Tumor (PMID 23495037)
- the compound inhibits the reaction [sodium arsenite results in increased positive regulation of apoptotic process], in HaCaT Cells (PMID 35142421)
- the compound promotes the reaction [4-phenylenediamine results in increased positive regulation of apoptotic process], in Liver, Cell Line (PMID 23172806)
- the compound promotes the reaction [Arsenic Trioxide results in increased positive regulation of apoptotic process], in Bronchioles, Epithelial Cells, Cell Line (PMID 24934751)
- the compound promotes the reaction [Arsenic Trioxide results in increased positive regulation of apoptotic process], in Lung (PMID 36509116)
- the compound inhibits the reaction [Chlorogenic Acid inhibits the reaction [Acetaminophen results in increased positive regulation of cell death]], in Liver, Hepatocytes, Cell Line (PMID 29136249)
- the compound inhibits the reaction [Cobalt analog results in increased positive regulation of cell death], in Prostate, Cell Line, Tumor (PMID 21501578)
- the compound inhibits the reaction [Organometallic Compounds results in increased positive regulation of cell death], in Prostate, Cell Line, Tumor (PMID 21501578)
- the compound inhibits the reaction [Pyruvaldehyde results in increased positive regulation of cell death], in Neural Stem Cells, Cell Line, Tumor (PMID 25933243)
- the compound inhibits the reaction [Aflatoxin B1 results in decreased positive regulation of cell population proliferation], in MCF-7 Cells (PMID 28965971)
- the compound inhibits the reaction [Atrazine results in increased positive regulation of cell population proliferation], in Ovary, Cell Line, Tumor (PMID 25616260)
- the compound inhibits the reaction [bisphenol A results in increased positive regulation of cell population proliferation], in Mammary Glands, Human, Epithelial Cells, Cell Line, Tumor (PMID 26363202)
- the compound inhibits the reaction [Estradiol results in increased positive regulation of cell population proliferation], in Ovary, Cell Line, Tumor (PMID 25616260)
- the compound promotes the reaction [Resveratrol results in decreased positive regulation of cell population proliferation], in Sebaceous Glands, Epithelial Cells, Cell Line, Transformed (PMID 25672876)
- the compound results in decreased positive regulation of cell population proliferation, in Hepatocytes, Cell Line (PMID 21566342)
- [the compound results in increased susceptibility to [Zearalenone co-treated with Aflatoxin B1]] which results in increased positive regulation of cell population proliferation, in MCF-7 Cells (PMID 28965971)
- the compound inhibits the reaction [IL1B protein results in increased positive regulation of DNA-binding transcription factor activity], in Stomach, Cell Line, Tumor (PMID 27393034)
- the compound inhibits the reaction [Tetradecanoylphorbol Acetate results in increased positive regulation of epithelial to mesenchymal transition], in MCF-7 Cells (PMID 25656647)
- the compound inhibits the reaction [Arsenic Trioxide results in increased positive regulation of ERK1 and ERK2 cascade], in Bronchioles, Epithelial Cells, Cell Line (PMID 24934751)
- the compound inhibits the reaction [Atrazine results in increased positive regulation of ERK1 and ERK2 cascade], in Ovary, Cell Line, Tumor (PMID 25616260)
- the compound inhibits the reaction [Berberine results in increased positive regulation of ERK1 and ERK2 cascade], in Hep G2 Cells (PMID 28038998)
- the compound inhibits the reaction [Cadmium Chloride results in increased positive regulation of ERK1 and ERK2 cascade], in Lung, Cell Line, Tumor (PMID 27071941)
- the compound inhibits the reaction [Ceramides affects positive regulation of ERK1 and ERK2 cascade], in Ovary, Cell Line, Tumor (PMID 23495037)
- the compound inhibits the reaction [Estradiol results in increased positive regulation of ERK1 and ERK2 cascade], in Ovary, Cell Line, Tumor (PMID 25616260)
- the compound inhibits the reaction [Estradiol results in increased positive regulation of ERK1 and ERK2 cascade], in Lung, Cell Line, Tumor (PMID 27071941)
- the compound inhibits the reaction [HRAS protein mutant form results in increased positive regulation of ERK1 and ERK2 cascade], in Tissues (PMID 30619488)
- the compound inhibits the reaction [IL1B protein results in increased positive regulation of ERK1 and ERK2 cascade], in Synovial Membrane, Fibroblasts, Cells, Cultured (PMID 19765281)
- the compound inhibits the reaction [Resveratrol affects positive regulation of ERK1 and ERK2 cascade], in Ovary, Cell Line, Tumor (PMID 23495037)
- the compound inhibits the reaction [sodium arsenite results in increased positive regulation of ERK1 and ERK2 cascade], in Lung, Cell Line, Tumor (PMID 27071941)
- the compound inhibits the reaction [sodium arsenite results in increased positive regulation of ERK1 and ERK2 cascade], in HaCaT Cells (PMID 35142421)
- the compound inhibits the reaction [Tretinoin results in increased positive regulation of ERK1 and ERK2 cascade], in Hepatocytes, Cell Line, Tumor (PMID 30709899)
- the compound inhibits the reaction [xestospongin C affects positive regulation of ERK1 and ERK2 cascade], in HL-60 Cells (PMID 23395717)
- the compound results in decreased positive regulation of ERK1 and ERK2 cascade, in Lung, Epithelial Cells, Cell Line, Tumor (PMID 25291404)
- the compound results in decreased positive regulation of ERK1 and ERK2 cascade, in Melanocytes, Cell Line, Tumor (PMID 25043973)
- the compound results in decreased positive regulation of ERK1 and ERK2 cascade, in Lung, Cell Line, Tumor (PMID 27071941)
- the compound results in decreased positive regulation of ERK1 and ERK2 cascade, in Neuroglia, Cell Line, Tumor (PMID 26138072)
- the compound inhibits the reaction [sodium arsenite results in increased positive regulation of mitochondrial depolarization], in HaCaT Cells (PMID 35142421)
- the compound inhibits the reaction [puag-haad inhibits the reaction [tert-Butylhydroperoxide results in decreased positive regulation of mitochondrial membrane potential]], in Hep G2 Cells (PMID 26102008)
- the compound inhibits the reaction [Tetradecanoylphorbol Acetate affects positive regulation of NF-kappaB transcription factor activity], in MCF-7 Cells (PMID 23288142)
- the compound inhibits the reaction [Ceramides affects positive regulation of p38MAPK cascade], in Ovary, Cell Line, Tumor (PMID 23495037)
- the compound inhibits the reaction [Resveratrol affects positive regulation of p38MAPK cascade], in Ovary, Cell Line, Tumor (PMID 23495037)
- the compound promotes the reaction [4-phenylenediamine results in increased positive regulation of reactive oxygen species biosynthetic process], in Liver, Cell Line (PMID 23172806)
- [the compound results in decreased vascular endothelial cell response to fluid shear stress] which results in increased positive regulation of superoxide dismutase activity, in Human Umbilical Vein Endothelial Cells (PMID 25198200)
- the compound inhibits the reaction [Arsenic Trioxide results in increased positive regulation of transcription from RNA polymerase II promoter involved in cellular response to chemical stimulus], in Bronchioles, Epithelial Cells, Cell Line (PMID 24934751)
- the compound results in decreased P-type sodium:potassium-exchanging transporter activity, in Caco-2 Cells (PMID 35946054)
- the compound inhibits the reaction [Phytic Acid inhibits the reaction [[Glucose affects reactive oxygen species metabolic process] which results in increased abundance of Reactive Oxygen Species]], in Bone Marrow, Stem Cells, Cells, Cultured (PMID 38000455)
- the compound promotes the reaction [4-phenylenediamine results in increased regulation of cell cycle], in Liver, Cell Line (PMID 23172806)
- the compound inhibits the reaction [Ethanol affects regulation of MAPK cascade], in Caco-2 Cells (PMID 25226407)
- the compound inhibits the reaction [gomesin results in increased response to oxidative stress], in Cell Line, Tumor (PMID 20433817)
- the compound inhibits the reaction [Paraquat results in increased stress granule assembly], in Bone Marrow, Cell Line, Tumor (PMID 22879928)
- the compound inhibits the reaction [PQQ Cofactor inhibits the reaction [Rotenone results in decreased superoxide dismutase activity]], in Neurons, Cell Line, Tumor (PMID 24755484)
- the compound results in decreased vascular endothelial cell response to fluid shear stress, in Human Umbilical Vein Endothelial Cells (PMID 25198200)
- [the compound results in decreased vascular endothelial cell response to fluid shear stress] which results in decreased phosphorylation of NOS3 protein, in Human Umbilical Vein Endothelial Cells (PMID 25198200)
- the compound inhibits the reaction [diallyl disulfide results in increased vasculogenesis], in Endothelial Cells, Stem Cells (PMID 23663050)
- the compound inhibits the reaction [diallyl trisulfide results in increased vasculogenesis], in Endothelial Cells, Stem Cells (PMID 23663050)
- the compound inhibits the reaction [bisphenol A results in increased wound healing, spreading of cells], in Breast, Cell Line, Tumor (PMID 27038254)
- the compound inhibits the reaction [bisphenol A results in increased wound healing, spreading of cells], in Lung, Cell Line, Tumor (PMID 25312822)
- the compound inhibits the reaction [HBEGF protein results in increased wound healing, spreading of cells], in Esophagus, Cell Line, Transformed (PMID 31616959)
- the compound inhibits the reaction [Hexachlorobenzene results in increased wound healing, spreading of cells], in Breast, Cell Line, Tumor (PMID 27519288)
- the compound inhibits the reaction [Luteolin results in decreased wound healing, spreading of cells], in Lung, Cell Line, Tumor (PMID 27474067)

Compound: 2-(2-amino-3-methoxyphenyl)-4H-1-benzopyran-4-one (MeSH C093973)
